# col-99
Organism: Caenorhabditis elegans
Protein name: Putative cuticle collagen 99

Receptors in cell-cell communication lists:
1. ddr-1 (Discoidin domain-containing receptor A): listed by Armingol 2022; Cell adhesion; ecm-component; Collagen to Discoidin domain receptor; literature supported
2. ddr-2 (Discoidin domain-containing receptor tyrosine kinase B): listed by Armingol 2022; Cell adhesion; ecm-component; Collagen to Discoidin domain receptor; literature supported